# probable ATP-binding component of ABC transporter (PA3838)

Organism: Pseudomonas aeruginosa PAO1
Location: Cytoplasmic Membrane
Specific function: ATPase activity, ATP binding

## Gene Ontology
Function: ATPase activity; ATP binding